A human disease entry

Genes
* p53 (inactivation) (tumor protein p53)
* p16/CDKN2A (deletion) (cyclin dependent kinase inhibitor 2A)
* p15/CDKN2B (deletion) (cyclin dependent kinase inhibitor 2B)
* NF2 (mutation) (NF2, moesin-ezrin-radixin like (MERLIN) tumor suppressor)
* PDGF-A (overexpression) (platelet derived growth factor subunit A)
* PDGF-B (overexpression) (platelet derived growth factor subunit B)
* IGF-1 (expression) (insulin like growth factor 1)
* IGF-R1 (expression) (insulin like growth factor 1 receptor)

Pathogens
* Simian virus 40 (SV40)

Drugs
* Pemetrexed sodium hydrate
* Pemetrexed tromethamine
* Pemetrexed dipotassium heptahydrate
* Nivolumab
* Pembrolizumab and berahyaluronidase alfa

The disease described above: Malignant pleural mesothelioma
KEGG disease H00015
Category: Cancer

Malignant mesothelioma (MM) is a rare but very aggressive tumor that arises from mesothelial cells lining the pleural, peritoneal and pericardial cavities. Malignant pleural mesothelioma (MPM) is the most common type, accounting for about 70% of all MM cases. Past asbestos exposure represents the major risk factor for MPM, as the link between asbestos fibres and MPM has been largely proved by epidemiological and experimental studies. Recently, simian virus 40 (SV40) has been implicated in the aetiology of MPM. The accumulation of numerous clonal chromosomal deletions in most MMs suggests a multistep process of tumorigenesis, characterized by the loss and/or inactivation of multiple tumor suppressor genes (TSGs). Cytogenetic and loss of heterozygosity (LOH) analyses of MMs have demonstrated frequent deletions of specific sites within chromosome arms 1p, 3p, 6q, 9p, 13q, 15q, and 22q. Furthermore, TSGs within two of these regions, i.e., p16/CDKN2A-p14ARF at 9p21 and NF2 at 22q12, are frequently altered in MMs. Mutations of the p53 gene (TP53) are occasionally observed in MMs.

Classification
* Human diseases in ICD-11 classification > 02 Neoplasms > Malignant neoplasms, except primary neoplasms of lymphoid, haematopoietic, central nervous system or related tissues > Malignant neoplasms, stated or presumed to be primary, of specified sites, except of lymphoid, haematopoietic, central nervous system or related tissues > Malignant neoplasms of middle ear, respiratory or intrathoracic organs > 2C26  Malignant neoplasms of the pleura

Cross-references
* ICD-11: 2C26
* MeSH: D008654

References
* Whitson BA and Kratzke RA. Molecular pathways in malignant pleural mesothelioma. Cancer Lett 239:183-9 (2006) PMID:16216411 [gene, tumor type, carcinogen]
* Jaurand MC and Fleury-Feith J. Pathogenesis of malignant pleural mesothelioma. Respirology 10:2-8 (2005) PMID:15691231 [gene, carcinogen]
* Luch A. Nature and nurture - lessons from chemical carcinogenesis. Nat Rev Cancer 5:113-25 (2005) PMID:15660110 [carcinogen]
* O'Reilly KM et al. Asbestos-related lung disease. Am Fam Physician 75:683-8 (2007) PMID:17375514 [carcinogen]
* Sterman DH and Albelda SM. Advances in the diagnosis, evaluation, and management of malignant pleural mesothelioma. Respirology 10:266-83 (2005) PMID:15955137 [marker]
* Ordonez NG. The immunohistochemical diagnosis of mesothelioma: a comparative study of epithelioid mesothelioma and lung adenocarcinoma. Am J Surg Pathol 27:1031-51 (2003) PMID:12883236 [marker]
